# RIMS1
Type: protein
Organism: Homo sapiens
Identifier: Q86UR5
Protein name: Regulating synaptic membrane exocytosis protein 1

Curated causal relations that act on it:
CAMK2A (Calcium/calmodulin-dependent protein kinase type II subunit alpha) up-regulates RIMS1 by phosphorylation at Ser242 (PSAPPDRsKGAEPSQ), Ser288 (NGKGALKsERKRVPK).
  Evidence (PMID 12871946; Homo sapiens, neuron, brain): Two serine residues in rim1 (ser-241 and ser-287) and one serine residue in rim2 (ser-335) were required for 14-3-3 binding. Incubation with ca2+/calmodulin-dependent protein kinase ii greatly stimulated the interaction of recombinant n-terminal rim but not the s241/287a mutant with 14-3-3,

RIMBP2 (RIMS-binding protein 2) down-regulates the activity of RIMS1 by binding.
  Evidence (PMID 11988172; Rattus norvegicus, PC-12 cell): SH3 domains of RBPs interact with RIMs. The enhancement of depolarization-induced secretion in PC12 cells by fusion proteins that suppress the associations of RBPs with RIMs and α1 suggests that RBPs may repress RIMs, either directly or through associated proteins.

RIMBP3 (RIMS-binding protein 3A) down-regulates the activity of RIMS1 by binding.
  Evidence (PMID 11988172; Rattus norvegicus, PC-12 cell): SH3 domains of RBPs interact with RIMs. The enhancement of depolarization-induced secretion in PC12 cells by fusion proteins that suppress the associations of RBPs with RIMs and α1 suggests that RBPs may repress RIMs, either directly or through associated proteins.

RIMBP3B (RIMS-binding protein 3B) down-regulates the activity of RIMS1 by binding.
  Evidence (PMID 11988172; Rattus norvegicus, PC-12 cell): SH3 domains of RBPs interact with RIMs. The enhancement of depolarization-induced secretion in PC12 cells by fusion proteins that suppress the associations of RBPs with RIMs and α1 suggests that RBPs may repress RIMs, either directly or through associated proteins.

RIMBP3C (RIMS-binding protein 3C) down-regulates the activity of RIMS1 by binding.
  Evidence (PMID 11988172; Rattus norvegicus, PC-12 cell): SH3 domains of RBPs interact with RIMs. The enhancement of depolarization-induced secretion in PC12 cells by fusion proteins that suppress the associations of RBPs with RIMs and α1 suggests that RBPs may repress RIMs, either directly or through associated proteins.

TSPOAP1 (Peripheral-type benzodiazepine receptor-associated protein 1) down-regulates the activity of RIMS1 by binding.
  Evidence (PMID 11988172; Rattus norvegicus, PC-12 cell): SH3 domains of RBPs interact with RIMs. The enhancement of depolarization-induced secretion in PC12 cells by fusion proteins that suppress the associations of RBPs with RIMs and α1 suggests that RBPs may repress RIMs, either directly or through associated proteins.